Compound: Dimethylcarbamoyl chloride
KEGG compound C19175

[Properties]
  Formula: C3H6ClNO
  Exact mass: 107.0138
  Mol weight: 107.5388

[Cross-references]
  CAS: 79-44-7
  PubChem: 124489847
  ChEBI: 82280
